EIF4G1-HSP70-HSPA8-HNRNPD-PABPC1 complex
Homo sapiens, CORUM

Cytokine and proto-oncogene messenger RNAs (mRNAs) are rapidly degraded through AU-rich elements in the 39 untranslated region. Rapid decay involves AU-rich binding protein AUF1, which complexes with heat shock proteins hsc70-hsp70, translation initiation factor eIF4G, and poly(A) binding protein PABP.

Functions: RNA catabolic process
Cell line: HeLa cells
Purification: coimmunoprecipitation
Reference: PMID 10205060

Subunits (5):
- EIF4G1 (eukaryotic translation initiation factor 4 gamma 1): Eukaryotic translation initiation factor 4 gamma 1
- HNRNPD (heterogeneous nuclear ribonucleoprotein D): Heterogeneous nuclear ribonucleoprotein D0
- HSPA8 (heat shock protein family A (Hsp70) member 8): Heat shock cognate 71 kDa protein
- PABPC1 (poly(A) binding protein cytoplasmic 1): Polyadenylate-binding protein 1
- Q59EJ3: Heat shock 70kDa protein 1A variant
